EC 1.11.1.6: catalase (BRENDA) (part 13 of 14)
Reaction: 2 H2O2

Purification (continued):
- to homogeneity, chromatography steps; Beta vulgaris var. cicla, Canis lupus familiaris, Vibrio rumoiensis, Pisum sativum, Halobacterium salinarum, Kloeckera sp., Cucurbita sp., Escherichia coli [Dincer 2001, Nakamura 2000, Yumoto 2000, Corpas 1999, Brown-Peterson 1995, Brown-Petersen 1993, Mozaffar 1986, Yamaguchi 1984, Claiborne 1979, Switala 2002]
- to homogeneity, chromatography techniques; Komagataella pastoris, Methanobrevibacter arboriphilus, Aspergillus nidulans, Cereibacter sphaeroides, Capra capra, Rhodobacter capsulatus, Candida tropicalis, Neurospora crassa, Saccharomyces cerevisiae, Pseudomonas aeruginosa, Serratia marcescens, Brucella abortus, Proteus mirabilis, Bacteroides fragilis, Micrococcus luteus, Helicobacter pylori, Xanthomonas campestris, Pseudomonas syringae, Bordetella pertussis, Listeria seeligeri [Potapovich 2001, Shima 2001, Calera 2000, Terzenbach 1998, Chatterjee 1993, Hochman 1987, Yamada 1982, Jacob 1979a, Miyahara 1978, Switala 2002]
- to homogeneity, precipitation and chromatography steps; Aspergillus niger [Kikuchi-Torii 1982]
- to homogeneity, precipitation and chromatography techniques; Zavarzinia compransoris, Lens culinaris [Nies 1982, Schiefer 1976]
- to homogeneity, three isoforms; Zea mays [Chandlee 1983]
- Triton X-100 supplementation can markedly improve extracellular ratio of KatA; Bacillus subtilis [Yu 2016]
- TvC-II, 300fold to homogeneity, TvC-I partially purified, TvC-I separation from TvC-II; Trigonopsis variabilis [Monti 2003]

Application:
- the level of catalase activity in fat body may be a reliable biochemical index to recognize thermotolerant breeds in order to develop resistant hybrids for tropical areas; Bombyx mori [Nabizadeh 2011]
- agriculture (amendment of sterilized soils with wild-type Pseudomonas putida restores the rate of degradation of peracetic acid to a higher level than observed in the soils amended with the catalase A-deficient mutant. The association of the bacteria with the plant roots results in protection of the wild-type as well as the catalyse-deficient mutant from killing by peracetic acid); Pseudomonas putida [Anderson 2001]
- analysis (quality of catalase activity as a biomarker, the predictive quality is stress specific); Bacillus mycoides [den Besten 2013]
- biotechnology (development of simple methods for production and purification of catalases, determination of adsorption capacity and effects upon binding on enzyme activity of different minerals, binding capacities and activities at different pH/pI, one of the most promising adsorbent is hydroxylapatite, overview); Talaromyces piceae [Eremin 2004]
- biotechnology (wheat grass detoxifying substance in production or cultivation of Paramecium on wheat grass powder inoculated with Klebsiella pneumoniae); Klebsiella pneumoniae [Mizobuchi 2003]
- degradation (application of KatA for elimination of H2O2 after cotton fabrics bleaching leads to less consumption of water, steam and electric power by 25%, 12% and 16.7% respectively without productivity and quality loss of cotton fabrics); Bacillus subtilis [Yu 2016]
- industry (enzyme has potential for application in industrial bleaching processes to remove residual hydrogen peroxide from process streams); Thermus brockianus [Thompson 2003]
- industry (hydrogen peroxide scavenging enzyme); Serratia marcescens [Zeng 2011]
- medicine (catalase A1 is a good candidate for the development of an immunoassay for serodiagnosis of infections caused by the Scedosporium apiospermum complex in patients with cystic fibrosis); Scedosporium boydii [Mina 2015]
- medicine (design and production of a bifunctional protein with mitochondrial superoxide dismutase and catalase activities plus cell penetrating peptide from HIV-1 Tat to enable cellular internalization. Coexpression of catalase-superoxide dismutase and superoxide dismutase -Tat fusion genes allows simultaneous self-assembly of the protein sequences. The protein complex is expected to contain one tetrameric structure of catalase, four tetrameric structures of superoxide dismutase and twelve units of Tat. The complex shows cellular internalization and superior protection against paraquat-induced cell death); Homo sapiens [Luangwattananun 2016]
- medicine (systemic reduction in catalase activity by dsRNA-mediated knock-down significantly reduces the reproductive output of mosquito females. Mutation S2W leads to strain G3 which shows a lower specific activity and higher Km value than the wild-type Ser-isoform. Mutation S2W destabilizes the functional tetrameric form of the enzyme. Ser/Ser females have a significantly higher fecundity than Trp/Trp females); Anopheles gambiae [DeJong 2007]
- synthesis (a total soluble catalase activity of 78,762 U/ml with the extracellular ratio of 92.5% is achieved by fed-batch fermentation in a 10 l fermentor); Bacillus subtilis [Yu 2016]
- synthesis (covalent immobilization of catalase on florisil via glutaraldehyde. Optimal immobilization is at pH 6.0, 10°C, leading to a vmax of immobilized enzyme of 20 mM H2O2 per min and mg protein and a 50fold increase in Km value. the immobilized enzyme retains 40% of initial activtiy after 50 uses and is more stable than free enzyme); Bos taurus [Ozyilmaz 2007]
- synthesis (development of simple methods for production and purification of catalases, determination of adsorption capacity and effects upon binding on enzyme activity of different minerals, binding capacities and activities at different pH/pI, one of the most promising adsorbent is hydroxylapatite, overview); Talaromyces piceae [Eremin 2004]
- synthesis (glutathione-mediated superoxide generation in an aqueous solution is increased by presence of catalase. The catalase-exaggerated extracellular superoxide generation may give a harmful effect to living cells); Bos taurus [Ueno 2017]
- synthesis (high-density fermentation of recombinant Pichia pastoris in a 1-l-fermentor yields 684800 U/l of catalase, measured with permeabilized cells. Catalase shows a half-life of 4 days at 30°C and cells can be reused for synthesis up to 13 times. Permeabilized cells co-expressing catalase and D-amino acid oxidase convert D-phenylalanine into 99% phenylpyruvate within 100 min. In a batchwise conversion of cephalosporin C, about 90% 7-beta-(4-carboxybutanamido)-cephalosporanic acid is obtained at each cycle); Komagataella pastoris [Tan 2007]
- synthesis (immobilization of enzyme onto an epoxy support at 25, 40, and 55°C. All preparations show higher stability than the free enzyme at alkaline pH 10.0. The 55°C immobilizate shows the highest thermal stability); Bacillus sp. (in: Bacteria) [Xu 2015]
- synthesis (immobilized whole cells of the bacterium demonstrate the degradation of hydrogen peroxide (H2O2) in a packed bed reactor); Geobacillus sp. MTCC 5873 [Sooch 2016]
- synthesis (improvement of thermal stability, resistance to protease degradation, and resistance to ascorbate inhibition, while retaining enzyme structure and activity, by conjugation to poly(acrylic acid). 55-80% and 90-100% activity is retained for all samples synthesized at pH 5.0 and pH 7.0, respectively, Km or Vmax values do not differ significantly from those of the free enzyme. Conjugates synthesized at pH 7.0 are thermally stable up to 85-90°C, and retain 40-90% of their original activities after storing for 10 weeks at 8°C); Bos taurus [Riccardi 2014]
- synthesis (method for large-scale expression and purification of recombinant catalase in Pichia pastoris); Homo sapiens [Shi 2007]
- synthesis (production of recombinant Bacillus subtilis catalase and purification from culture fluid. Purified enzyme has a specific activity of 34600 U/mg and is more resistant to acidic conditions than bovine liver catalase); Bacillus subtilis [Shi 2008]

Names used:
- enzyme belongs to the family of monofunctional catalases; Enterococcus faecalis [Frankenberg 2002]
- Ab-catalase; Haliotis discus discus [Ekanayake 2008]
- BNC; Bacillus sp. (in: Bacteria) [Wang 2008]
- CAT; Penicillium chrysogenum, Penicillium cyclopium, Talaromyces islandicus, Pseudogymnoascus pannorum, Mortierella alpina, Cladosporium herbarum, Neonectria candida, Podila minutissima, Sclerotiniaceae sp., Talaromyces piceae, Helianthus annuus, Solanum lycopersicum, Margaritifera margaritifera, Gallus gallus, Mus musculus, Homo sapiens, Crassostrea gigas, Cyprinus carpio, Bos taurus, Pteris vittata, Pteris ensiformis, Rattus norvegicus, Zea mays, Gluconobacter oxydans, Eriocheir sinensis, Bombyx mori, Portunus trituberculatus [Fiedurek 2003, Eremin 2004, Bailly 2004, Tyburski 2009, Fernandez 2009, Altinordulu 2009, Perez-Rivero 2008, Luepertz 2008, Petit 2009, Liu 2008, David 2008, Kertulis-Tartar 2009, Pasquali 2008, Boehmer 2011, Cordeiro 2011, Yamaguchi 2011, Alptekin 2010, Wang 2013, Tuekel 2013, Nabizadeh 2011, Riccardi 2014, Li 2016]
- CAT-1; Neurospora crassa [Dominguez 2010]
- CAT-A; Talaromyces piceae, Oryza sativa [Eremin 2008, Ray 2012]
- CAT-P; Talaromyces piceae [Eremin 2008]
- Cat1.4; Bacillus anthracis [Rahi 2011]
- CatA; Aspergillus nidulans [Peraza 2002]
- CatA (monofunctional catalase); Paracoccidioides brasiliensis [Chagas 2008]
- catalase; Marinovum algicola, Roseivivax halodurans, Roseivivax halotolerans, Limimaricola hongkongensis, Roseisalinus antarcticus, Rubellimicrobium thermophilum, Roseibacterium elongatum, Yangia pacifica, Wenxinia marina, Sulfitobacter sp., Colwellia sp., Pibocella sp. [Lafay 1995, Suzuki 1999, Lau 2004, Labrenz 2005, Denner 2006, Suzuki 2006, Dai 2006, Ying 2007, Hünken 2008]
- catalase A (monofunctional catalase); Paracoccidioides brasiliensis [Chagas 2008]
- catalase C (a bifunctional catalase-peroxidase); Paracoccidioides brasiliensis [Chagas 2008]
- catalase form III; Bos taurus [Foroughi 2011]
- catalase P; Paracoccidioides brasiliensis [Moreira 2004, Chagas 2010]
- catalase P (monofunctional catalase); Paracoccidioides brasiliensis [Chagas 2008]
- catalase-1; Neurospora crassa [Dominguez 2010]
- catalase-A; Oryza sativa [Ray 2012]
- catalase-peroxidase; Escherichia coli, Bacillus sp. (in: Bacteria), Mycobacterium sp., Frankia sp. R43, Oceanobacillus oncorhynchi [Varnado 2004, Ogawa 2004, Ro 2003, Tavares 2003, Calandrelli 2008]
- catalase-phenol oxidase (bifunctional enzyme, its major activity is the catalase-mediated decomposition of hydrogen peroxide, but it also catalyzes phenol oxidation); Mycothermus thermophilus [Sutay Kocabas 2009]
- CatB; Aspergillus nidulans [Calera 2000]
- CATC (a bifunctional catalase-peroxidase); Paracoccidioides brasiliensis [Chagas 2008]
- CatF; Pseudomonas syringae [Klotz 1995]
- CatG; Haloarcula marismortui [Ten-I 2007]
- CatP; Paracoccidioides brasiliensis [Chagas 2010]
- CatP (monofunctional catalase); Paracoccidioides brasiliensis [Chagas 2008]
- CATPO; Mycothermus thermophilus [Sutay Kocabas 2009, Yuzugullu 2013]
- CcmC; Pseudomonas aeruginosa [Baert 2008]
- CP; Mycobacterium sp. [Ro 2003]
- H2O2:H2O2 oxidoreductase; Bos taurus, Oceanobacillus oncorhynchi, Homo sapiens, Bombyx mori [Alptekin 2009, Calandrelli 2008, Boehmer 2011, Nabizadeh 2011]
- haem catalase; Bifidobacterium asteroides [Hayashi 2013]
- HPI-A (catalase-peroxidase isoenzyme); Escherichia coli [Meir 1985]
- HPI-B (catalase-peroxidase isoenzyme); Escherichia coli [Meir 1985]
- HPII; Escherichia coli [Switala 2002]
- HPII (monofunctional catalase); Escherichia coli [Meir 1985]
- HTHP (peroxidase and catalase activity); Ruegeria pomeroyi DSS-3 [Jeoung 2007]
- hydrogen peroxide oxidoreductase; Cyprinus carpio [David 2008]
- KAT; Geobacillus sp. B1 [Jia 2016]
- Kat E catalase; Escherichia coli [Andre 2013]
- KatA; Pseudomonas aeruginosa, Xanthomonas campestris, Helicobacter pylori, Enterococcus faecalis, Bacillus subtilis [Elkins 1999, Chauvatcharin 2003, Wu 2004, Harris 2003, Frankenberg 2002, Yu 2016]
- KatB; Pseudomonas aeruginosa [Elkins 1999, Brown 1995]
- KatC; Pseudomonas aeruginosa [Mossialos 2006]
- KatP; Escherichia coli [Varnado 2004]
- KpA; Klebsiella pneumoniae [Mizobuchi 2003]
- manganese catalase; Pyrobaculum calidifontis, Metallosphaera hakonensis [Amo 2002, Ebara 2008]
- PktA; Psychrobacter piscatorii [Kimoto 2012]
- tyrosine-coordinated heme protein; Ruegeria pomeroyi DSS-3 [Jeoung 2007]
- VktA; Vibrio rumoiensis [Ichise 2008]

References:
[Peraza 2002] Peraza, L.; Hansberg, W. Neurospora crassa catalases, singlet oxygen and cell differentiation (2002), Biol. Chem., 383, 569-575.
[Potapovich 2001] Potapovich, M.V.; Eryomin, A.N.; Artzukevich, I.M.; Chernikevich, I.P.; Metelitza, D.I. Isolation, purification, and characterization of catalase from the methylotrophic yeast Pichia pastoris (2001), Biochemistry (Moscow), 66, 646-657.
[Shima 2001] Shima, S.; Sordel-Klippert, M.; Brioukhanov, A.; Netruspv, A.; Lindner, D.; Thauer, R.K. Characterization of a heme-dependent catalase from Methanobrevibacter arboriphilus (2001), Appl. Environ. Microbiol., 67, 3041-3045.
[Dincer 2001] Dincer, A.; Aydemir, T. Purification and characterization of catalase from chard (Beta vulgaris var. cicla) (2001), J. Enzyme Inhib., 16, 165-175.
[Nakamura 2000] Nakamura, K.; Watanabe, M.; Sasaki, Y.; Ikeda, T. Purification and characterization of liver catalase in acatalasemic beagle dog: comparison with normal dog liver catalase (2000), Int. J. Biochem. Cell Biol., 32, 89-98.
[Calera 2000] Calera, J.A.; Sanchez-Weatherby, J.; Lopez-Medrano, R.; Leal, F. Distinctive properties of the catalase B of Aspergillus nidulans (2000), FEBS Lett., 475, 117-120.
[Yumoto 2000] Yumoto, I.; Ichihashi, D.; Iwata, H.; Istokovics, A.; Ichise, N.; Matsuyama, H.; Okuyama, H.; Kawasaki, K. Purification and characterization of a catalase from the facultatively psychrophilic bacterium Vibrio rumoiensis S-1T exhibiting high catalyse activity (2000), J. Bacteriol., 182, 1903-1909.
[Elkins 1999] Elkins, J.G.; Hassett, D.J.; Steward, P.S.; Schweizer, H.P.; McDermott, T.R. Protective role of catalyse in Pseudomonas aeruginosa biofilm resistance to hydrogen peroxide (1999), Appl. Environ. Microbiol., 65, 4594-4600.
[Corpas 1999] Corpas, F.J.; Palma, J.M.; Sandalio, L.M.; Lopez-Huertas, E.; Romero-Puertas, M.C.; Barroso, J.B.; Del Rio, L.A. Purification of catalase from pea leaf peroxisomes: identification of five different isoforms (1999), Free Radic. Res., 31, S235-241.
[Terzenbach 1998] Terzenbach, D.P.; Blaut, M. Purification and characterization of a catalase from the nonsulfur phototrophic bacterium Rhodobacter sphaeroides ATH 2.4.1 and its role in the oxidative stress response (1998), Arch. Microbiol., 169, 503-508.
[Brown-Peterson 1995] Brown-Peterson, N.J.; Salin, M.L. Purification and characterization of a mesohalic catalase from the halophilic bacterium Halobacterium halobium (1995), J. Bacteriol., 177, 378-384.
[Klotz 1995] Klotz, M.G.; Kim, Y.C.; Katsuwon, J. Cloning, characterization and phenotypic expression in Escherichia coli of catF, which encodes the catalytic subunit of catalyse isozyme CatF of Pseudomonas syringae (1995), Appl. Microbiol. Biotechnol., 43, 656-666.
[Chatterjee 1993] Chatterjee, U.; Sanwal, G.G. Purification and characterization of catalase from goat (Capra capra) lung (1993), Mol. Cell. Biochem., 126, 125-133.
[Brown-Petersen 1993] Brown-Petersen, N.J.; Salin, M.L. Purification of a catalase-peroxidase from Halobacterium halobium: Characterization of some unique properties of the halophilic enzyme (1993), J. Bacteriol., 175, 4197-4202.
[Hochman 1987] Hochman, A.; Shemesh, A. Purification and characterization of a catalase-peroxidase from the photosynthetic bacterium Rhodopseudomonas capsulata (1987), J. Biol. Chem., 262, 6871-6876.
[Mozaffar 1986] Mozaffar, S.; Ueda, M.; Kitatsuji, K.; Shimizu, S.; Osumi, M.; Tanaka, A. Properties of catalase purified from a methanol-grown yeast, Kloeckera sp. 2201 (1986), Eur. J. Biochem., 155, 527-531.
[Meir 1985] Meir, E.; Yagil, E. Further characterization of the two catalses Escherichia coli (1985), Curr. Microbiol., 12, 315-320.
[Yamaguchi 1984] Yamaguchi, J.; Nishimura, M. Purification of glyoxysomal catalase and immunochemical comparison of glyoxysomal and leaf peroxisomal catalase in germinating pumpkin cotyledons (1984), Plant Physiol., 74, 261-267.
[Chandlee 1983] Chandlee, J.M.; Tsaftaris, A.S.; Scandalios, J.G. Purification and partial characterization of three genetically defined catalases of maize (1983), Plant Sci. Lett., 29, 117-131.
[Kikuchi-Torii 1982] Kikuchi-Torii, K.; Hayashi, S.; Nakamoto, H. Properties of Aspergillus niger catalase (1982), J. Biochem., 92, 1449-1456.
[Yamada 1982] Yamada, T.; Tanaka, A.; Fukui, S. Properties of catalase purified from whole cells and peroxisomes of n-alkane-grown Candida tropicalis (1982), Eur. J. Biochem., 125, 517-521.
[Nies 1982] Nies, D.; Schlegel, H.G. Catalase form Comamonas compransoris (1982), J. Gen. Appl. Microbiol., 28, 311-319.
[Claiborne 1979] Claiborne, A.; Fridovich, I. Purification of the o-dianisidine peroxidase from Escherichia coli B: Physicochemical characterization and analysis of its dual catalatic and peroxidatic activities (1979), J. Biol. Chem., 254, 4245-4252.
[Jacob 1979a] Jacob, G.S.; Orme-Johnson, W.H. Catalase of Neurospora crassa. 1. Induction, purification, and physical properties (1979), Biochemistry, 18, 2967-2974.
[Miyahara 1978] Miyahara, T.; Takeda, A.; Hachimori, A.; Samejima, T. On the heterogeneity of catalase from goat liver. Purification and characterization (1978), J. Biochem., 84, 1267-1276.
[Schiefer 1976] Schiefer, S.; Teifel, W.; Kindl, H. Plant microbody proteins, I. Purification and characterization of catalase from leaves of Lens culinaris (1976), Hoppe-Seyler's Z. Physiol. Chem., 357, 163-175.
[Switala 2002] Switala, J.; Loewen, P.C. Diversity of properties among catalases (2002), Arch. Biochem. Biophys., 401, 145-154.
[Fiedurek 2003] Fiedurek, J.; Gromada, A.; Slomka, A.; Kornilowicz-Kowalska, T.; Kurek, E.; Melke, J. Catalase activity in arctic microfungi grown at different temperatures (2003), Acta Biol. Hung., 54, 105-112.
[Eremin 2004] Eremin, A.N.; Makarenko, M.V.; Drozhdenyuk, A.P.; Moroz, I.V.; Mikhailova, R.V. Precipitated, coprecipitated, and carbon-mineral sorbents for isolation of extracellular catalase from Penicillium piceum F-648 (2004), Appl. Biochem. Microbiol., 40, 433-440.
[Varnado 2004] Varnado, C.L.; Hertwig, K.M.; Thomas, R.; Roberts, J.K.; Goodwin, D.C. Properties of a novel periplasmic catalase-peroxidase from Escherichia coli O157:H7 (2004), Arch. Biochem. Biophys., 421, 166-174.
[Ogawa 2004] Ogawa, J.; Sulistyaningdyah, W.T.; Li, Q.S.; Tanaka, H.; Xie, S.X.; Kano, K.; Ikeda, T.; Shimizu, S. Two extracellular proteins with alkaline peroxidase activity, a novel cytochrome c and a catalase-peroxidase, from Bacillus sp. No.13 (2004), Biochim. Biophys. Acta, 1699, 65-75.
[Thompson 2003] Thompson, V.S.; Schaller, K.D.; Apel, W.A. Purification and characterization of a novel thermo-alkali-stable catalase from Thermus brockianus (2003), Biotechnol. Prog., 19, 1292-1299.
[Chauvatcharin 2003] Chauvatcharin, N.; Vattanaviboon, P.; Switala, J.; Loewen, P.C.; Mongkolsuk, S. Cloning and characterization of katA, encoding the major monofunctional catalase from Xanthomonas campestris pv. phaseoli and characterization of the encoded catalase KatA (2003), Curr. Microbiol., 46, 83-87.
[Monti 2003] Monti, D.; Baldaro, E.; Riva, S. Separation and characterization of two catalase activities isolated from the yeast Trigonopsis variabilis (2003), Enzyme Microb. Technol., 32, 596-605.
[Wu 2004] Wu, S.C.; Huang, H.; Lin, C.C. Expression and functional characterization of Helicobacter pylori catalase from baculovirus-infected insect cells (2004), Enzyme Microb. Technol., 35, 482-487.
[Ro 2003] Ro, Y.T.; Lee, H.I.; Kim, E.J.; Koo, J.H.; Kim, E.; Kim, Y.M. Purification, characterization, and physiological response of a catalase-peroxidase in Mycobacterium sp. strain JC1 DSM 3803 grown on methanol (2003), FEMS Microbiol. Lett., 226, 397-403.
[Harris 2003] Harris, A.G.; Hazell, S.L. Localisation of Helicobacter pylori catalase in both the periplasm and cytoplasm, and its dependence on the twin-arginine target protein, KapA, for activity (2003), FEMS Microbiol. Lett., 229, 283-289.
[Amo 2002] Amo, T.; Atomi, H.; Imanaka, T. Unique presence of a manganese catalase in a hyperthermophilic archaeon, Pyrobaculum calidifontis VA1 (2002), J. Bacteriol., 184, 3305-3312.
[Frankenberg 2002] Frankenberg, L.; Brugna, M.; Hederstedt, L. Enterococcus faecalis heme-dependent catalase (2002), J. Bacteriol., 184, 6351-6356.
[Mizobuchi 2003] Mizobuchi, N.; Yokoigawa, K.; Harumoto, T.; Fujisawa, H.; Takagi, Y. Catalase is the bacteria-derived detoxifying substance against Paramecia-killing toxin in wheat grass powder infusion (2003), J. Eukaryot. Microbiol., 50, 299-303.
[Bailly 2004] Bailly, C.; Leymarie, J.; Lehner, A.; Rousseau, S.; Come, D.; Corbineau, F. Catalase activity and expression in developing sunflower seeds as related to drying (2004), J. Exp. Bot., 55, 475-483.
[Tavares 2003] Tavares, F.; Bernardo, L.; Sellstedt, A. Identification and expression studies of a catalase and a bifunctional catalase-peroxidase in Frankia strain R43 (2003), Plant Soil, 254, 75-81.
[Moreira 2004] Moreira, S.F.; Bailao, A.M.; Barbosa, M.S.; Jesuino, R.S.; Felipe, M.S.; Pereira, M.; de Almeida Soares, C.M. Monofunctional catalase P of Paracoccidioides brasiliensis: identification, characterization, molecular cloning and expression analysis (2004), Yeast, 21, 173-182.
[Brown 1995] Brown, S.M.; Howell, M.L.; Vasil, M.L.; et al. Cloning and characterization of the katB gene of Pseudomonas aeruginosa encoding a hydrogen peroxide-inducible catalase: purification of KatB, cellular localization, and demonstration that it is essential for optimal resistance to hydrogen peroxide (1995), J. Bacteriol., 177, 6536-6544.
[Mossialos 2006] Mossialos, D.; Tavankar, G.R.; Zlosnik, J.E.; Williams, H.D. Defects in a quinol oxidase lead to loss of KatC catalase activity in Pseudomonas aeruginosa: KatC activity is temperature dependent and it requires an intact disulphide bond formation system (2006), Biochem. Biophys. Res. Commun., 341, 697-702.
[Anderson 2001] Anderson, A.J.; Miller, C.D. Catalase activity and the survival of Pseudomonas putida, a root colonizer, upon treatment with peracetic acid. (2001), Can. J. Microbiol., 47, 222-228.
[Ten-I 2007] Ten-I, T.; Kumasaka, T.; Higuchi, W.; Tanaka, S.; Yoshimatsu, K.; Fujiwara, T.; Sato, T. Expression, purification, crystallization and preliminary X-ray analysis of the Met244Ala variant of catalase-peroxidase (KatG) from the haloarchaeon Haloarcula marismortui (2007), Acta Crystallogr. Sect. F, 63, 940-943.
[Tan 2007] Tan, Q.; Song, Q.; Zhang, Y.; Wei, D. Characterization and application of D-amino acid oxidase and catalase within permeabilized Pichia pastoris cells in bioconversions (2007), Appl. Biochem. Biotechnol., 136, 279-289.
[Shi 2008] Shi, X.; Feng, M.; Zhao, Y.; Guo, X.; Zhou, P. Overexpression, purification and characterization of a recombinant secretary catalase from Bacillus subtilis (2008), Biotechnol. Lett., 30, 181-186.
[Ekanayake 2008] Ekanayake, P.M.; De Zoysa, M.; Kang, H.S.; Wan, Q.; Jee, Y.; Lee, Y.H.; Kim, S.J.; Lee, J. Cloning, characterization and tissue expression of disk abalone (Haliotis discus discus) catalase (2008), Fish Shellfish Immunol., 24, 267-278.
[Ozyilmaz 2007] Ozyilmaz, G.; Tukel, S.S.; Alptekin, O. Kinetic properties and storage stability of catalase immobilized on to florisil (2007), Indian J. Biochem. Biophys., 44, 38-43.
[Ichise 2008] Ichise, N.; Hirota, K.; Ichihashi, D.; Nodasaka, Y.; Morita, N.; Okuyama, H.; Yumoto, I. H2O2 tolerance of Vibrio rumoiensis S-1T is attributable to the cellular catalase activity (2008), J. Biosci. Bioeng., 106, 39-45.
[DeJong 2007] DeJong, R.J.; Miller, L.M.; Molina-Cruz, A.; Gupta, L.; Kumar, S.; Barillas-Mury, C. Reactive oxygen species detoxification by catalase is a major determinant of fecundity in the mosquito Anopheles gambiae (2007), Proc. Natl. Acad. Sci. USA, 104, 2121-2126.
[Shi 2007] Shi, X.L.; Feng, M.Q.; Shi, J.; Shi, Z.H.; Zhong, J.; Zhou, P. High-level expression and purification of recombinant human catalase in Pichia pastoris (2007), Protein Expr. Purif., 54, 24-29.
[Ebara 2008] Ebara, S.; Shigemori, Y. Alkali-tolerant high-activity catalase from a thermophilic bacterium and its overexpression in Escherichia coli (2008), Protein Expr. Purif., 57, 255-260.
[Baert 2008] Baert, B.; Baysse, C.; Matthijs, S.; Cornelis, P. Multiple phenotypic alterations caused by a c-type cytochrome maturation ccmC gene mutation in Pseudomonas aeruginosa (2008), Microbiology, 154, 127-138.
[Sutay Kocabas 2009] Sutay Kocabas, D.; Pearson, A.R.; Phillips, S.E.; Bakir, U.; Ogel, Z.B.; McPherson, M.J.; Trinh, C.H. Crystallization and preliminary X-ray analysis of a bifunctional catalase-phenol oxidase from Scytalidium thermophilum (2009), Acta Crystallogr. Sect. F, 65, 486-488.
[Tyburski 2009] Tyburski, J.; Dunajska, K.; Mazurek, P.; Piotrowska, B.; Tretyn, A. Exogenous auxin regulates H2O2 metabolism in roots of tomato (Lycopersicon esculentum Mill.) seedlings affecting the expression and activity of CuZn-superoxide dismutase, catalase, and peroxidase (2009), Acta Physiol. Plant., 31, 249-260.
[Eremin 2008] Eremin, A.; Moroz, I.; Mikhailova, R. Use of cadmium hydroxide gel for isolation of extracellular catalases from Penicillium piceum and characterization of purified enzymes (2008), Appl. Biochem. Microbiol., 44, 590-599.
[Fernandez 2009] Fernandez, C.; San Miguel, E.; Fernandez-Briera, A. Superoxide dismutase and catalase: tissue activities and relation with age in the long-lived species Margaritifera margaritifera (2009), Biol. Res., 42, 57-68.
[Wang 2008] Wang, W.; Sun, M.; Liu, W.; Zhang, B. Purification and characterization of a psychrophilic catalase from Antarctic Bacillus (2008), Can. J. Microbiol., 54, 823-828.
[Altinordulu 2009] Altinordulu, S.; Eraslan, G. Effects of some quinolone antibiotics on malondialdehyde levels and catalase activity in chicks (2009), Food Chem. Toxicol., 47, 2821-2823.
[Perez-Rivero 2008] Perez-Rivero, G.; Ruiz-Torres, M.P.; Diez-Marques, M.L.; Canela, A.; Lopez-Novoa, J.M.; Rodriguez-Puyol, M.; Blasco, M.A.; Rodriguez-Puyol, D. Telomerase deficiency promotes oxidative stress by reducing catalase activity (2008), Free Radic. Biol. Med., 45, 1243-1251.
[Chagas 2008] Chagas, R.F.; Bailao, A.M.; Pereira, M.; Winters, M.S.; Smullian, A.G.; Deepe, G.S.; de Almeida Soares, C.M. The catalases of Paracoccidioides brasiliensis are differentially regulated: protein activity and transcript analysis (2008), Fungal Genet. Biol., 45, 1470-1478.
[Lafay 1995] Lafay, B.; Ruimy, R.; de Traubenberg, C.R.; Breittmayer, V.; Gauthier, M.J.; Christen, R. Roseobacter algicola sp. nov., a new marine bacterium isolated from the phycosphere of the toxin-producing dinoflagellate Prorocentrum lima (1995), Int. J. Syst. Bacteriol., 45, 290-296.
[Suzuki 1999] Suzuki, T; Muroga, Y; Takahama, M; Nishimura, Y. Roseivivax halodurans gen. nov., sp. nov. and Roseivivax halotolerans sp. nov., aerobic bacteriochlorophyll-containing bacteria isolated from a saline lake (1999), Int. J. Syst. Bacteriol., 49 Pt 2, 629-634.
[Lau 2004] Lau, S.C.; Tsoi, M.M.; Li, X.; Plakhotnikova, I.; Wu, M.; Wong, P.K.; Qian, P.Y. Loktanella hongkongensis sp. nov., a novel member of the alpha-Proteobacteria originating from marine biofilms in Hong Kong waters (2004), Int. J. Syst. Evol. Microbiol., 54, 2281-2284.
[Labrenz 2005] Labrenz, M; Lawson, PA; Tindall, BJ; Collins, MD; Hirsch, P. Roseisalinus antarcticus gen. nov., sp. nov., a novel aerobic bacteriochlorophyll a-producing alpha-proteobacterium isolated from hypersaline Ekho Lake, Antarctica (2005), Int. J. Syst. Evol. Microbiol., 55, 41-47.
[Denner 2006] Denner, E.B.; Kolari, M.; Hoornstra, D.; Tsitko, I.; Kämpfer, P.; Busse, H.J.; Salkinoja-Salonen, M. Rubellimicrobium thermophilum gen. nov., sp. nov., a red-pigmented, moderately thermophilic bacterium isolated from coloured slime deposits in paper machines (2006), Int. J. Syst. Evol. Microbiol., 56, 1355-1362.
[Suzuki 2006] Suzuki, T.; Mori, Y.; Nishimura, Y. Roseibacterium elongatum gen. nov., sp. nov., an aerobic, bacteriochlorophyll-containing bacterium isolated from the west coast of Australia (2006), Int. J. Syst. Evol. Microbiol., 56, 417-421.
[Dai 2006] Dai, X.; Wang, B.J.; Yang, Q.X.; Jiao, N.Z.; Liu, S.J. Yangia pacifica gen. nov., sp. nov., a novel member of the Roseobacter clade from coastal sediment of the East China Sea (2006), Int. J. Syst. Evol. Microbiol., 56, 529-533.
[Ying 2007] Ying, J.Y.; Wang, B.J.; Dai, X.; Yang, S.S.; Liu, S.J.; Liu, Z.P. Wenxinia marina gen. nov., sp. nov., a novel member of the Roseobacter clade isolated from oilfield sediments of the South China Sea (2007), Int. J. Syst. Evol. Microbiol., 57, 1711-1716.
[Luepertz 2008] Luepertz, R.; Chovolou, Y.; Kampoetter, A.; Waetjen, W.; Kahl, R. Catalase overexpression impairs TNF-alpha induced NF-kappaB activation and sensitizes MCF-7 cells against TNF-alpha (2008), J. Cell. Biochem., 103, 1497-1511.
[Jeoung 2007] Jeoung, J.H.; Pippig, D.A.; Martins, B.M.; Wagener, N.; Dobbek, H. HTHP: a novel class of hexameric, tyrosine-coordinated heme proteins (2007), J. Mol. Biol., 368, 1122-1131.
[Alptekin 2009] Alptekin, O.; Tuekel, S.; Yildirim, D.; Alagoez, D. Characterization and properties of catalase immobilized onto controlled pore glass and its application in batch and plug-flow type reactors (2009), J. Mol. Catal. B, 58, 124-131.
[Petit 2009] Petit, E.; Courtin, A.; Kloosterboer, H.J.; Rostene, W.; Forgez, P.; Gompel, A. Progestins induce catalase activities in breast cancer cells through PRB isoform: correlation with cell growth inhibition (2009), J. Steroid Biochem. Mol. Biol., 115, 153-160.
[Liu 2008] Liu, D.W.; Chen, Z.W.; Xu, H.Z. Effects of leucine-enkephalin on catalase activity and hydrogen peroxide levels in the haemolymph of the Pacific Oyster (Crassostrea gigas) (2008), Molecules, 13, 864-870.
[David 2008] David, M.; Munaswamy, V.; Halappa, R.; Marigoudar, S. Impact of sodium cyanide on catalase activity in the freshwater exotic carp, Cyprinus carpio (Linnaeus) (2008), Pestic. Biochem. Physiol., 92, 15-18.
[Hünken 2008] Hünken, M.; Harder, J.; Kirst, G.O. Epiphytic bacteria on the Antarctic ice diatom Amphiprora kufferathii Manguin cleave hydrogen peroxide produced during algal photosynthesis (2008), Plant Biol., 10, 519-526.
[Kertulis-Tartar 2009] Kertulis-Tartar, G.M.; Rathinasabapathi, B.; Ma, L.Q. Characterization of glutathione reductase and catalase in the fronds of two Pteris ferns upon arsenic exposure (2009), Plant Physiol. Biochem., 47, 960-965.
[Pasquali 2008] Pasquali, M.A.; Gelain, D.P.; Zanotto-Filho, A.; de Souza, L.F.; de Oliveira, R.B.; Klamt, F.; Moreira, J.C. Retinol and retinoic acid modulate catalase activity in Sertoli cells by distinct and gene expression-independent mechanisms (2008), Toxicol. In Vitro, 22, 1177-1183.
[Calandrelli 2008] Calandrelli, V.; Gambacorta, A.; Romano, I.; Carratore, V.; Lama, L. A novel thermo-alkali stable catalase-peroxidase from Oceanobacillus oncorhynchi subsp. incaldaniensis: Purification and characterization (2008), World J. Microbiol. Biotechnol., 24, 2269-2275.
[Boehmer 2011] Boehmer, A.; Jordan, J.; Tsikas, D. High-performance liquid chromatography ultraviolet assay for human erythrocytic catalase activity by measuring glutathione as o-phthalaldehyde derivative (2011), Anal. Biochem., 410, 296-303.
[Dominguez 2010] Dominguez, L.; Sosa-Peinado, A.; Hansberg, W. Catalase evolved to concentrate H2O2 at its active site (2010), Arch. Biochem. Biophys., 500, 82-91.
[Cordeiro 2011] Cordeiro, F.C.; Santa-Catarina, C.; Silveira, V.; de Souza, S.R. Humic acid effect on catalase activity and the generation of reactive oxygen species in corn (Zea mays) (2011), Biosci. Biotechnol. Biochem., 75, 70-74.
[Zeng 2011] Zeng, H.W.; Cai, Y.J.; Liao, X.R.; Zhang, F.; Zhang, D.B. Production, characterization, cloning and sequence analysis of a monofunctional catalase from Serratia marcescens SYBC08 (2011), J. Basic Microbiol., 51, 205-214.
[Chagas 2010] Chagas, R.F.; Bailao, A.M.; Fernandes, K.F.; Winters, M.S.; Pereira, M.; Soares, C.M. Purification of Paracoccidioides brasiliensis catalase P: subsequent kinetic and stability studies (2010), J. Biochem., 147, 345-351.
[Yamaguchi 2011] Yamaguchi, H.; Sugiyama, K.; Hosoya, M.; Takahashi, S.; Nakayama, T. Gene cloning and biochemical characterization of a catalase from Gluconobacter oxydans (2011), J. Biosci. Bioeng., 111, 522-527.
[Alptekin 2010] Alptekin, O.; Tuekel, S.; Yildirim, D.; Alagoez, D. Immobilization of catalase onto Eupergit C and its characterization (2010), J. Mol. Catal. B, 64, 177-183.
[Foroughi 2011] Foroughi, L.M.; Kang, Y.N.; Matzger, A.J. Sixty years from discovery to solution: crystal structure of bovine liver catalase form III (2011), Acta Crystallogr. Sect. D, 67, 756-762.
[Yuzugullu 2013] Yuzugullu, Y.; Trinh, C.H.; Fairhurst, L.; Ogel, Z.B.; McPherson, M.J.; Pearson, A.R. Investigating the active centre of the Scytalidium thermophilum catalase (2013), Acta Crystallogr. Sect. D, 69, 369-375.
[den Besten 2013] den Besten, H.M.; Effraimidou, S.; Abee, T. Catalase activity as a biomarker for mild-stress-induced robustness in Bacillus weihenstephanensis (2013), Appl. Environ. Microbiol., 79, 57-62.
[Rahi 2011] Rahi, A.; Rehan, M.; Garg, R.; Tripathi, D.; Lynn, A.M.; Bhatnagar, R. Enzymatic characterization of catalase from Bacillus anthracis and prediction of critical residues using information theoretic measure of relative entropy (2011), Biochem. Biophys. Res. Commun., 411, 88-95.
[Wang 2013] Wang, M.; Wang, L.; Zhou, Z.; Gao, Y.; Wang, L.; Shi, X.; Gai, Y.; Mu, C.; Song, L. The molecular characterization of a catalase from Chinese mitten crab Eriocheir sinensis (2013), Int. J. Immunogenet., 40, 230-240.
[Kimoto 2012] Kimoto, H.; Yoshimune, K.; Matsuyma, H.; Yumoto, I. Characterization of catalase from psychrotolerant Psychrobacter piscatorii T-3 exhibiting high catalase activity (2012), Int. J. Mol. Sci., 13, 1733-1746.
[Ray 2012] Ray, M.; Mishra, P.; Das, P.; Sabat, S.C. Expression and purification of soluble bio-active rice plant catalase-A from recombinant Escherichia coli (2012), J. Biotechnol., 157, 12-19.
[Tuekel 2013] Tuekel, S.; Huerrem, F.; Yildirim, D.; Alptekin, A. Preparation of crosslinked enzyme aggregates (CLEA) of catalase and its characterization (2013), J. Mol. Catal. B, 97, 252-257.
[Nabizadeh 2011] Nabizadeh, P.; Jagadeesh Kumar, T. Fat body catalase activity as a biochemical index for the recognition of thermotolerant breeds of mulberry silkworm, Bombyx mori L. (2011), J. Therm. Biol., 36, 1-6.
[Hayashi 2013] Hayashi, K.; Maekawa, I.; Tanaka, K.; Ijyuin, S.; Shiwa, Y.; Suzuki, I.; Niimura, Y.; Kawasaki, S. Purification and characterization of oxygen-inducible haem catalase from oxygen-tolerant Bifidobacterium asteroides (2013), Microbiology, 159, 89-95.
[Andre 2013] Andre, C.; Kim, S.W.; Yu, X.H.; Shanklin, J. Fusing catalase to an alkane-producing enzyme maintains enzymatic activity by converting the inhibitory byproduct H2O2 to the cosubstrate O2 (2013), Proc. Natl. Acad. Sci. USA, 110, 3191-3196.
[Riccardi 2014] Riccardi, C.M.; Cole, K.S.; Benson, K.R.; Ward, J.R.; Bassett, K.M.; Zhang, Y.; Zore, O.V.; Stromer, B.; Kasi, R.M.; Kumar, C.V. Toward "stable-on-the-table" enzymes improving key properties of catalase by covalent conjugation with poly(acrylic acid) (2014), Bioconjug. Chem., 25, 1501-1510 .
[Jia 2016] Jia, X.; Chen, J.; Lin, C.; Lin, X. Cloning, expression, and characterization of a novel thermophilic monofunctional catalase from Geobacillus sp. CHB1 (2016), BioMed Res. Int., 2016, 7535604 .
[Xu 2015] Xu, J.; Luo, H.; Lopez, C.; Xiao, J.; Chang, Y. Novel immobilization process of a thermophilic catalase efficient purification by heat treatment and subsequent immobilization at high temperature (2015), Bioprocess Biosyst. Eng., 38, 1983-1991 .
[Sooch 2016] Sooch, B.S.; Kauldhar, B.S.; Puri, M. Isolation and polyphasic characterization of a novel hyper catalase producing thermophilic bacterium for the degradation of hydrogen peroxide (2016), Bioprocess Biosyst. Eng., 39, 1759-1773 .
[Yu 2016] Yu, Z.; Zheng, H.; Zhao, X.; Li, S.; Xu, J.; Song, H. High level extracellular production of a recombinant alkaline catalase in E. coli BL21 under ethanol stress and its application in hydrogen peroxide removal after cotton fabrics bleaching (2016), Biores. Technol., 214, 303-310 .
[Mina 2015] Mina, S.; Marot-Leblond, A.; Cimon, B.; Fleury, M.J.; Larcher, G.; Bouchara, J.P.; Robert, R. Purification and characterization of a mycelial catalase from Scedosporium boydii, a useful tool for specific antibody detection in patients with cystic fibrosis (2015), Clin. Vaccine Immunol., 22, 37-45 .
[Luangwattananun 2016] Luangwattananun, P.; Yainoy, S.; Eiamphungporn, W.; Songtawee, N.; Buelow, L.; Ayudhya, C.I.; Prachayasittikul, V. Engineering of a novel tri-functional enzyme with MnSOD, catalase and cell-permeable activities (2016), Int. J. Biol. Macromol., 85, 451-459 .
[Ueno 2017] Ueno, M.; Sekine-Suzuki, E.; Nyui, M.; Nakanishi, I.; Matsumoto, K.I. Amplification of glutathione-mediated oxidative stress by catalase in an aqueous solution at hyperthermal temperatures (2017), J. Clin. Biochem. Nutr., 60, 93-99 .
[Li 2016] Li, M.; Wang, J.; Song, S.; Li, C. Molecular characterization of a novel nitric oxide synthase gene from Portunus trituberculatus and the roles of NO/O2(-)- generating and antioxidant systems in host immune responses to Hematodinium (2016), Fish Shellfish Immunol., 52, 263-277 .